Type: protein
Organism: Homo sapiens

Curated causal relations that act on it:
1. FLI1 (Friend leukemia integration 1 transcription factor) represses the expression of [this protein] by transcriptional regulation.
  Evidence (PMID 24430186; Homo sapiens, megakaryocyte): In healthy individual, RUNX1/FLI1 complex negatively regulates [this protein] gene expression in MKs.
2. RUNX1 (Runt-related transcription factor 1) represses the expression of [this protein] by transcriptional regulation.
  Evidence (PMID 24430186; Homo sapiens, megakaryocyte): In healthy individual, RUNX1/FLI1 complex negatively regulates [this protein] gene expression in MKs.

Regulated entity: ANKRD26
Identifier: Q9UPS8
Protein name: Ankyrin repeat domain-containing protein 26